Reaction: Spermidine + Enzyme-ATP complex <-> Enzyme-ATP-Spermidine complex (SABIO-RK)

Trypanosoma brucei: trypanothione synthase (EC 6.3.1.9), tryS (Q8IEX1). Source: Dissecting the catalytic mechanism of Trypanosoma brucei trypanothione synthetase by kinetic analysis and computational modeling (PMID 23814051).
  Enzyme-ATP complex + Spermidine => Enzyme-ATP-Spermidine complex